# PCDHB8
Organism: Homo sapiens
Protein name: Protocadherin beta-8

Receptors in cell-cell communication lists:
- CFTR (Cystic fibrosis transmembrane conductance regulator): listed by NicheNet v1; predicted
- PCDHB8 (Protocadherin beta-8): listed by CellChatDB v2; PCDH signalling; cell-cell contact; PMID 35253643, 32694982